# serine protease AprX
KEGG ortholog K17734
Symbol: aprX
EC: 3.4.21.-

## Functional classification
KEGG Orthology (KO) > Brite Hierarchies > Protein families: metabolism > Peptidases and inhibitors
Peptidases and inhibitors > Serine peptidases > Family S8: subtilisin family

## Genes in model organisms
Bacillus subtilis subsp. subtilis 168: aprX

## Cross-references
COG: COG1404

## References
Kodama T et al. Bacillus subtilis AprX involved in degradation of a heterologous protein during the late stationary growth phase. J Biosci Bioeng 104:135-43 (2007) PMID:17884659
